LEFTY1 (left-right determination factor 1)
Signalling relations curated in SPIKE. Organism: Homo sapiens.

- Member of: LEFTY1/2 (family)
- Upstream: MIR302A inhibits (-) LEFTY1. Luciferase activity assay [Rosa 2009, PMID 19386261]